Reaction: NADH (MNXM10) + H(+) (MNXM1) + 20alpha-hydroxy-5beta-pregnan-3-one (MNXM728915) = 3alpha,20alpha-dihydroxy-5beta-pregnane (MNXM1364379) + NAD(+) (MNXM8)
Mass and charge balanced.

The same reaction in each source database:
- SABIO-RK: NADH + H+ + 20alpha-Hydroxy-5beta-pregnan-3-one = NAD+ + Pregnanediol

Names: 3(or 17)beta-hydroxysteroid dehydrogenase
EC numbers: 1.1.1.51 (3(or 17)beta-hydroxysteroid dehydrogenase)
Source identifiers: SABIO-RK 11981
MetaNetX MNXR130974
